source (SBML model, repository sybila/biodivine-boolean-models) (part 2 of 2)

Organism: Homo sapiens

- UPR_phenotype: level 1 if path_0_sa626 = 1 or path_0_csa6 = 1 or path_0_sa336 = 1 or path_0_sa57 = 1 or path_0_csa21 = 1; otherwise 0
   inputs: XBP1 (activates), TRAF2:ERN1_complex (activates), accumulation_space_of_space_misfolded_space_protein_space_in_space_ER_phenotype (activates), ATF6_Golgi apparatus (activates), EIF2AK3:EIF2AK3_complex (activates)
   PMID 23850759, PMID 26587781, PMID 23430059, PMID 23850759, PMID 23850759, PMID 23850759
- Ca2+space_mitochondrial_space_concentration_phenotype: level 1 if path_1_sa158 = 1 or path_1_sa147 = 1 or path_1_sa146 = 1; otherwise 0
   inputs: FIS1 (activates), VAPB (activates), RMDN3 (activates)
   PMID 21183955, PMID 9606, PMID 28132811, PMID 28132811
   Fis1 expression leads to increased mitochondrial calcium accumulation and to outer mitochondrial membrane depolarization (PMID:21183955). Transfection of VAPB or PTPIP51 both induced significant increases in mitochondrial and corresponding decreases in cytosolic Ca2+ levels in these experiments. These results complement previous studies that show that siRNA knockdown of VAPB or PTPIP51 reduce mitochondrial and increase cytosolic Ca2+ levels following IP3-receptor-mediated Ca2+ release (PMID:28132811) Transfection of VAPB or PTPIP51 both induced significant increases in mitochondrial and corres
- mitochondrial_space_fission_phenotype: level 1 if path_1_sa3 = 0; otherwise 0
   inputs: PACS2_endoplasmic reticulum (inhibits)
   PMID 15692567
   PACS-2 controls the apposition of mitochondria with the ER, as depletion of PACS-2 causes BAP31-dependent mitochondria fragmentation and uncoupling from the ER. PACS-2 depletion induced mitochondria fragmentation by promoting mitochondria fission rather than by inhibiting fusion (PMID:15692567).
- ER_space_Stress_phenotype: level 1 if path_0_sa336 = 1; otherwise 0
   inputs: accumulation_space_of_space_misfolded_space_protein_space_in_space_ER_phenotype (activates)
   PMID 23850759
- ATF6_endoplasmic reticulum: level 1 if path_0_csa1 = 1 and path_0_sa203 = 1; otherwise 0
   inputs: ATF6:HSPA5_complex (activates), Unfolded_space_protein (activates)
   PMID 23850759, PMID 17090218
- DNAJC3: level 1 if path_0_sa517 = 1; otherwise 0
   inputs: DNAJC3_rna (activates)
   PMID 12601012, PMID 18360008
- DDIT3_rna: level 1 if (path_0_sa65 = 1 or path_0_sa626 = 1) and path_0_sa70 = 1 and path_0_sa104 = 1 and path_0_sa633 = 1; otherwise 0
   inputs: DDIT3_gene (activates), ATF6_nucleus (activates), ATF4 (activates), Persistant_space_ER_space_Stress_phenotype_cell (activates), XBP1 (activates)
   PMID 22802018, PMID 17991856, PMID 26587781
- ATF4_rna: level 1 if path_0_sa105 = 1 and path_0_csa33 = 1; otherwise 0
   inputs: ATF4_gene (activates), EIF2-P:GDP_complex (activates)
   PMID 23850759, PMID 15277680
- BCL2L11_cell: level 1 if path_0_sa434 = 1 and path_0_sa603 = 1; otherwise 0
   inputs: BCL2L11_phosphorylated (activates), PPP2CA (activates)
   PMID 23850759, PMID 23430059
- TRIB3_rna: level 1 if path_0_sa484 = 1 and path_0_sa629 = 1; otherwise 0
   inputs: TRIB3_gene (activates), DDIT3 (activates)
   PMID 23430059, PMID 18940792
- Ca2+_ion_mitochondrion: level 1 if (path_1_csa2 = 1 or path_1_csa2 = 1 or path_1_csa14 = 1) and path_0_sa163 = 1; otherwise 0
   inputs: Ca2+_ion_endoplasmic reticulum (activates), ITPR3:HSPA9:VDAC1_complex (activates), SIGMAR1:ITPR3_complex (activates)
   PMID 30590907, PMID 30590033
   GRP75 (=HSPA9) localizes in mitochondria-associated membranes (MAMs) and acts as a bridging molecule between the two organelles by assembling the IP3R-GRP75-VDAC complex, which is involved in the transport of Ca2+ from the endoplasmic reticulum (ER) to mitochondria (PMID:30590033).
- ERO1A_endoplasmic reticulum: level 1 if path_0_sa121 = 1; otherwise 0
   inputs: ERO1A_cell (activates)
   PMID 23850759
- EIF2S1: level 1 if (path_0_sa107 = 1 or path_0_sa290 = 1) and path_0_sa87 = 1; otherwise 0
   inputs: EIF2S1_phosphorylated (activates), PPP1R15A (activates), EIF2AK1 (activates)
   PMID 23850759, PMID 12667446, PMID 12601012
- cleaved~CASP9: level 1 if path_0_sa598 = 1 and path_0_sa595 = 1; otherwise 0
   inputs: CASP9 (activates), cleaved~CASP4 (activates)
   PMID 18955970, PMID 19931333, PMID 24373849
- autophagy_phenotype: level 1 if path_1_sa146 = 0 or path_1_sa147 = 0 or path_1_sa88 = 0 or path_1_sa97 = 0; otherwise 0
   inputs: RMDN3 (inhibits), VAPB (inhibits), ITPR3 (inhibits), mitochondrion-endoplasmic_space_reticulum_space_membrane_space_tethering_space__phenotype (inhibits)
   PMID 28132811, PMID 28132811, PMID 28132811, PMID 28132811
   VAPB or PTPIP51 (= RMDN3) overexpression inhibits basal autophagy and autophagic flux (PMID: 28132811). VAPB or PTPIP51 (= RMDN3) overexpression inhibits basal autophagy and autophagic flux (PMID: 28132811). Disruption of Ca2+ transfer from MAM-located IP3 receptors to mitochondria stimulates autophagy (PMID: 28132811). Loosening ER-mitochondria contacts via loss of VAPB or PTPIP51 induces whereas tightening contacts by overexpression of VAPB or PTPIP51 impairs basal autophagy (PMID:28132811).
- PPP1R15A: level 1 if path_0_sa108 = 1; otherwise 0
   inputs: PPP1R15A_rna (activates)
   PMID 23850759
- mitochondria_space_fragmentation_phenotype: level 1 if path_1_sa169 = 1; otherwise 0
   inputs: mitochondrial_space_fission_phenotype (activates)
   PMID 15692567
   PACS-2 controls the apposition of mitochondria with the ER, as depletion of PACS-2 causes BAP31-dependent mitochondria fragmentation and uncoupling from the ER. PACS-2 depletion induced mitochondria fragmentation by promoting mitochondria fission rather than by inhibiting fusion (PMID:15692567).
- mitochondrial_space_outer_space_membrane_space_depolarization_phenotype: level 1 if path_1_sa158 = 1; otherwise 0
   inputs: FIS1 (activates)
   PMID 21183955
   Fis1 expression leads to increased mitochondrial calcium accumulation and to outer mitochondrial membrane depolarization (PMID:21183955).
- SIGMAR1_mitochondria-associated endoplasmic reticulum membrane: level 1 if (path_1_sa69 = 1 or path_1_sa60 = 1) and path_1_csa13 = 1; otherwise 0
   inputs: SIGMAR1:HSPA5_complex (activates), ER_space_stress_phenotype (activates), Ca2+space_ER_space_depletion_phenotype (activates)
   PMID 30590907, PMID 25704011, PMID 17981125
   Under continuous ER Ca2+ depletion, Sig-1R was triggered to dissociate from BiP to bind IP3R3 (=ITPR3) and redistribute from MAM to the entire ER network (PMID:17981125). When ER is under stress or when ER Ca2+ is depleted, SigR1 switches its interacting partner from BiP (=HSPA5=GRP78) to IP3R (=ITPR3). This process protects IP3R from degradation, resulting in restoration of Ca2+ transfer from the ER to mitochondria.(PMID:30590907)
- XBP1_rna: level 1 if (path_0_sa65 = 1 or path_0_csa6 = 1 or path_0_csa51 = 1 or path_0_csa50 = 1) and path_0_sa28 = 1; otherwise 0
   inputs: XBP1_gene (activates), ATF6_nucleus (activates), TRAF2:ERN1_complex (activates), ERN1:BBC3_complex (activates), ERN1:BCL2L11_complex (activates)
   PMID 26587781, PMID 23430059
- accumulation_space_of_space_misfolded_space_protein_space_in_space_ER_phenotype: level 1 if path_0_sa203 = 1 or path_0_sa37 = 1; otherwise 0
   inputs: Unfolded_space_protein (activates), ERAD_phenotype (activates)
   PMID 23850759, PMID 23850759
- BCL2_rna: level 1 if path_0_sa55 = 1 and path_0_sa630 = 0; otherwise 0
   inputs: BCL2_gene (activates), DDIT3_phosphorylated (inhibits)
   PMID 30662442, PMID 23850759
- hyperoxidation_phenotype: level 1 if path_0_sa625 = 1; otherwise 0
   inputs: ERO1A_endoplasmic reticulum (activates)
   PMID 25387528, PMID 23027870
- protein_space_ubiquitination_space_and_space_destruction_phenotype: level 1 if path_0_sa15 = 1; otherwise 0
   inputs: retrograde_space_transport_space_from_space_ER_space_to_space_cytosol_phenotype (activates)
   PMID 23850759
- CDK5: level 1 if path_0_sa147 = 1 and path_0_sa58 = 1; otherwise 0
   inputs: CDK5 (activates), ER_space_Stress_phenotype (activates)
   PMID 23850759
- MAPK14_phosphorylated: level 1 if path_0_sa42 = 1 and path_0_sa39 = 1; otherwise 0
   inputs: MAPK14 (activates), MAP3K5_phosphorylated (activates)
   PMID 23850759, PMID 12215209
- ERO1A_cell: level 1 if path_0_sa123 = 1; otherwise 0
   inputs: ERO1A_rna (activates)
   PMID 23850759
- Cell_space_survival_phenotype: level 1 if path_0_sa44 = 1; otherwise 0
   inputs: Apoptosis_phenotype_cell (activates)
   PMID 23850759
- unfolded_space_protein_space_response_space_(UPR)_phenotype: level 1 if path_1_sa69 = 1 or path_1_sa98 = 1 or path_1_sa166 = 1; otherwise 0
   inputs: ER_space_stress_phenotype (activates), MFN2_endoplasmic reticulum (activates), p20 (activates)
   PMID 22511781, PMID 22511781, PMID 15692567
   ER stress activates complex cytoplasmic and nuclear signaling pathways, collectively called the unfolded protein response (UPR). Initially, the UPR seeks to reestablish ER homoeostasis via translational attenuation to decrease ER load, transcriptional activation of chaperone genes to increase the folding capacity of the ER, and activation of the ER-associated degradation machinery to clear misfolded proteins. If ER stress is unresolved, apoptosis is triggered (PMID: 22511781). Mfn2 is a regulator of the ER stress response. It is shown that it is selectively up-regulated in response to ER stres
- EIF2AK2: level 1 if path_0_sa210 = 1 and path_0_sa288 = 1 and path_0_sa624 = 0; otherwise 0
   inputs: EIF2AK2 (activates), presence_space_of_space_dsRNA_phenotype (activates), DNAJC3 (inhibits)
   PMID 23850759, PMID 26587781, PMID 12601012
- Ca2+_ion_mitochondrial matrix: level 1 if path_1_sa55 = 1 and path_1_csa6 = 1; otherwise 0
   inputs: Ca2+_ion_mitochondrion (activates), Mitochondrial_space_calcium_space_uniporter_space_complex_complex (activates)
   PMID 24231807
   The mitochondrial calcium uniporter is a highly selective channel that moves calcium ions across mitochondrial inner membrane (PMID:24231807).
- BAX_phosphorylated: level 1 if (path_0_sa41 = 1 or path_0_sa43 = 1) and path_0_sa126 = 1; otherwise 0
   inputs: BAX_cell (activates), MAPK8_phosphorylated (activates), MAPK14_phosphorylated (activates)
   PMID 18191217, PMID 23430059, PMID 29450140
- retrograde_space_transport_space_from_space_ER_space_to_space_cytosol_phenotype: level 1 if path_0_sa3 = 1 or path_0_csa21 = 1; otherwise 0
   inputs: ATF6_endoplasmic reticulum (activates), EIF2AK3:EIF2AK3_complex (activates)
   PMID 17991856, PMID 26587781, PMID 18360008, PMID 30773986, PMID 23850759, PMID 12847084
- MAPK8_phosphorylated: level 1 if (path_0_sa145 = 1 or path_0_sa39 = 1) and path_0_sa40 = 1; otherwise 0
   inputs: MAPK8 (activates), MAP3K4_phosphorylated (activates), MAP3K5_phosphorylated (activates)
   PMID 23850759, PMID 26587781, PMID 18191217
- XBP1: level 1 if path_0_sa206 = 1; otherwise 0
   inputs: XBP1_rna (activates)
   PMID 23850759, PMID 26587781, PMID 23430059
- Translation_space_initiation_phenotype: level 1 if path_0_csa8 = 1; otherwise 0
   inputs: Ternary_space_Complex_complex (activates)
   PMID 23850759
- BID_phosphorylated: level 1 if path_0_sa435 = 1 and path_0_sa41 = 1; otherwise 0
   inputs: BID (activates), MAPK8_phosphorylated (activates)
   PMID 23430059, PMID 11583631
- TRIB3: level 1 if path_0_sa485 = 1; otherwise 0
   inputs: TRIB3_rna (activates)
   PMID 23430059
- cleaved~CASP4: level 1 if path_0_sa594 = 1 and path_0_csa56 = 1; otherwise 0
   inputs: CASP4 (activates), CAPN1:Ca2+_complex (activates)
   PMID 18955970, PMID 19931333, PMID 24373849
- ER_space_stress_phenotype: level 1 if path_1_sa98 = 1 or path_1_sa145 = 0 or path_1_sa86 = 0; otherwise 0
   inputs: MFN2_endoplasmic reticulum (activates), ACE2 (inhibits), SIGMAR1_mitochondria-associated endoplasmic reticulum membrane (inhibits)
   PMID 22511781, PMID 31775868, PMID 30604460, PMID 17981125
   Mfn2 is a regulator of the ER stress response. It is shown that it is selectively up-regulated in response to ER stress, whereas other mitochondrial shaping proteins are not. Furthermore, it is shown that Mfn2 is essential for an appropriate elaboration of the UPR and ER homeostasis (PMID:22511781). Activation of ACE2 can ameliorate ER stress and mitochondrial function, which slightly accompanied by reduced TG content and down-regulated the expression of skeletal muscle lipogenic proteins in the db/db mice (PMID:31775868). Activation of ACE2 can ameliorate ER stress, accompanied by decreased T
- HYOU1: level 1 if path_0_sa604 = 1; otherwise 0
   inputs: HYOU1_rna (activates)
   PMID 18360008
- cleaved~CASP3: level 1 if path_0_sa596 = 1 and path_0_sa595 = 1; otherwise 0
   inputs: CASP3 (activates), cleaved~CASP4 (activates)
   PMID 18955970, PMID 19931333, PMID 24373849
- EIF2S1_phosphorylated: level 1 if (path_0_csa21 = 1 or path_0_csa35 = 1 or path_0_sa210 = 1) and path_0_sa90 = 1 and path_0_sa624 = 0; otherwise 0
   inputs: EIF2S1 (activates), EIF2AK3:EIF2AK3_complex (activates), GCN2:ATP_complex (activates), EIF2AK2 (activates), DNAJC3 (inhibits)
   PMID 23850759, PMID 26587781, PMID 12667446, PMID 12601012, PMID 18360008
- mitochondrion-endoplasmic_space_reticulum_space_membrane_space_tethering_space__phenotype: level 1 if path_1_csa5 = 1 or path_1_csa17 = 1 or path_1_csa1 = 1 or path_1_csa4 = 1 or path_1_sa3 = 1; otherwise 0
   inputs: VAPB:RMDN3_complex (activates), MFN2:MFN2_complex (activates), FIS1:BCAP31_complex (activates), MFN1:MFN2_complex (activates), PACS2_endoplasmic reticulum (activates)
   PMID 28132811, PMID 30590907, PMID 19052620, PMID 30590907, PMID 29491369, PMID 30590907
   MFN2 regulates shape of the ER and tethers it to mitochondria, by engaging in homo- and hetero-complexes comprising MFN2 at the ER and MFN2 or MFN1 on mitochondria (PMID:19052620). The ER-resident protein BAP31 (B-cell receptor-associated protein 31), the mitochondrial fission protein FIS1 (fission 1 homolog) and the phosphofurin acidic cluster sorting protein-2 (PACS-2) are MAM connectors involved in the induction of apoptosis (PMID:29491369). MFN2 regulates shape of the ER and tethers it to mitochondria, by engaging in homo- and hetero-complexes comprising MFN2 at the ER and MFN2 or MFN1 on
- AP-1_phosphorylated_phosphorylated: level 1 if (path_0_sa41 = 1 or path_0_sa629 = 1) and path_0_sa260 = 1; otherwise 0
   inputs: AP-1 (activates), MAPK8_phosphorylated (activates), DDIT3 (activates)
   PMID 23850759, PMID 26587781
- GDP_simple_molecule: level 1 if path_0_csa7 = 1 and path_0_sa95 = 1 and path_0_csa34 = 1; otherwise 0
   inputs: EIF2:GDP:Met-tRNA_complex (activates), GTP_simple_molecule (activates), EIF2B_complex (activates)
   PMID 23850759
- Ca2+_ion_cell: level 1 if (path_0_sa487 = 1 or path_0_sa494 = 1 or path_0_sa583 = 1) and path_0_sa163 = 1; otherwise 0
   inputs: Ca2+_ion_endoplasmic reticulum (activates), TMBIM6 (activates), RYR1 (activates), ITPR (activates)
   PMID 23850759
- p20: level 1 if path_1_sa156 = 1 and path_1_sa110 = 1 and path_1_sa3 = 0; otherwise 0
   inputs: BCAP31 (activates), PACS2_endoplasmic reticulum (inhibits), Apoptosis_phenotype_endoplasmic reticulum (activates)
   PMID 15692567
   Depletion of PACS-2 induced cleavage of BAP31 to p20, similar to the process observed during apoptosis (PMDI:15692567).
- ATF4: level 1 if path_0_sa106 = 1; otherwise 0
   inputs: ATF4_rna (activates)
   PMID 23850759
- MAP3K5_phosphorylated: level 1 if (path_0_csa6 = 1 or path_0_sa204 = 1) and path_0_sa38 = 1; otherwise 0
   inputs: MAP3K5 (activates), TRAF2:ERN1_complex (activates), TRAF2 (activates)
   PMID 23850759
- Apoptosis_phenotype_endoplasmic reticulum: level 1 if path_1_sa98 = 1 or path_1_sa69 = 1 or path_1_sa86 = 0; otherwise 0
   inputs: MFN2_endoplasmic reticulum (activates), ER_space_stress_phenotype (activates), SIGMAR1_mitochondria-associated endoplasmic reticulum membrane (inhibits)
   PMID 19052620, PMID 22511781, PMID 17981125
   Overexpression of MFN2 induces apoptosis, perhaps by excessive ER–mitochondria tethering and Ca2+ transfer (PMID:19052620). Genetic ablation of Mfn2 in mouse embryonic fibroblasts amplified ER stress and exacerbated ER stress-induced apoptosis. If ER stress is unresolved, apoptosis is triggered (PMID:22511781). Increasing Sig-1Rs in cells counteracts ER stress response, whereas decreasing them enhances apoptosis (PMID:17981125).
- DNAJC3_rna: level 1 if path_0_sa516 = 1 and path_0_sa65 = 1; otherwise 0
   inputs: DNAJC3_gene (activates), ATF6_nucleus (activates)
   PMID 12601012, PMID 18360008
- DDIT3: level 1 if path_0_sa71 = 1; otherwise 0
   inputs: DDIT3_rna (activates)
   PMID 26137585, PMID 23850759, PMID 17991856
- MFN2_endoplasmic reticulum: level 1 if path_1_sa148 = 1 and path_1_sa69 = 1; otherwise 0
   inputs: MFN2_rna (activates), ER_space_stress_phenotype (activates)
   PMID 22511781
   Time course studies analyzing the expression of Mfn2 and known ER stress proteins were performed in MEFs (mouse embryonic fibroblasts) treated with TG (thapsigargin). Mfn2 up-regulation occurred in the late phase of ER stress (8 h) and was accompanied by increases in CHOP (=DDIT3), Grp94 (=HSP90B1), Grp78 (=HSPA5), GADD34 (=PPP1R15A), and p58IPK (=DNAJC3) expression. (PMID:22511781). Induction of ER stress with either thapsigargin or tunicamycin in mouse embryonic fibroblasts leads to up-regulation of Mfn2 mRNA and protein levels with no change in the expression of the mitochondrial shaping fa
- ADAM17_cell: level 1 if path_1_csa18 = 1; otherwise 0
   inputs: PACS2-ADAM17_space_interaction_complex (activates)
   PMID 26108729
   The sorting protein PACS-2 was identified as a regulator of ADAM17 trafficking and ErbB signalling. PACS-2 regulates cell-surface availability of mature ADAM17. It was found that PACS-2 interacted with mature ADAM17, and that PACS-2/ADAM17 co-localization overlapped substantially with transferrin-positive early endosomes. PACS-2 knockdown decreases the recycling and stability of internalized ADAM17. Hence, PACS-2 sustains ADAM17 cell-surface activity by diverting ADAM17 away from degradative pathways (PMID:26108729). The metalloproteinase ADAM17 is responsible for mediating ACE2 shedding from
- ERAD_phenotype: level 1 if path_0_sa626 = 1; otherwise 0
   inputs: XBP1 (activates)
   PMID 26137585, PMID 23850759, PMID 26587781
- MFN2_rna: level 1 if path_1_sa122 = 1; otherwise 0
   inputs: MFN2_gene (activates)
   PMID 22511781
- Apoptosis_phenotype_cell: level 1 if path_0_sa599 = 1 or path_0_sa597 = 1 or path_0_csa26 = 1 or path_0_sa486 = 1 or path_0_sa135 = 1 or path_0_sa630 = 1 or path_0_sa434 = 1 or path_0_sa127 = 1 or path_0_sa43 = 1 or path_0_sa436 = 1; otherwise 0
   inputs: cleaved~CASP9 (activates), cleaved~CASP3 (activates), CASP8:FADD:MAP1LC3A:SQSTM1:ATG5_complex (activates), TRIB3 (activates), Cell_space_survival_phenotype (activates), DDIT3_phosphorylated (activates), BCL2L11_phosphorylated (activates), BAX_phosphorylated (activates), MAPK14_phosphorylated (activates), BID_phosphorylated (activates)
   PMID 23850759, PMID 23850759, PMID 26587781, PMID 23430059, PMID 23850759, PMID 30662442
- mitochondrial_space_calcium_space_ion_space_transmembrane_space_transport_phenotype: level 1 if path_1_csa6 = 1; otherwise 0
   inputs: Mitochondrial_space_calcium_space_uniporter_space_complex_complex (activates)
   PMID 24231807
   The mitochondrial calcium uniporter is a highly selective channel that moves calcium ions across mitochondrial inner membrane (PMID:24231807).
- ACE2,_space_soluble: level 1 if path_1_sa145 = 1 and path_1_sa171 = 1; otherwise 0
   inputs: ACE2 (activates), ADAM17_cell (activates)
   PMID 19411314, PMID 32264791, PMID 15983030
   ADAM17 is responsible for constitutive ACE2 shedding in primary human airway epithelial cells (PMID:19411314). The metalloproteinase ADAM17 is responsible for mediating ACE2 shedding from the cell membrane-bound domain, which can be promoted by Ang II, and release of ACE2 as a soluble form in plasma impairing brain ACE2 compensatory activity and thus contributing to the development of neurogenic hypertension. ADAM17 (a disintegrin and metalloproteinase 17)-mediated proteolytic cleavage of ACE2 is upregulated by endocytosed SARS-CoV-2 spike proteins (PMID:32264791).
- Persistant_space_ER_space_Stress_phenotype_endoplasmic reticulum: level 1 if path_0_sa58 = 1; otherwise 0
   inputs: ER_space_Stress_phenotype (activates)
   PMID 17991856
- high_space_Ca2+space_cytosolic_space_concentration_phenotype: level 1 if path_0_sa132 = 1 or path_0_sa164 = 1; otherwise 0
   inputs: release_space_of_space_ER_space_Ca2+_phenotype (activates), Ca2+_ion_cell (activates)
   PMID 23850759, PMID 18955970
- ATF6_nucleus: level 1 if path_0_sa57 = 1; otherwise 0
   inputs: ATF6_Golgi apparatus (activates)
   PMID 23850759, PMID 17991856, PMID 26587781, PMID 18360008
- endoplasmic_space_reticulum_space_calcium_space_ion_space_homeostasis_phenotype: level 1 if path_1_sa98 = 1 or path_0_sa4 = 1; otherwise 0
   inputs: MFN2_endoplasmic reticulum (activates), HSPA5_endoplasmic reticulum (activates)
   PMID 22511781, PMID 9388233
   Mfn2 is a regulator of the ER stress response. It is shown that it is selectively up-regulated in response to ER stress, whereas other mitochondrial shaping proteins are not. Furthermore, it is shown that Mfn2 is essential for an appropriate elaboration of the UPR and ER homeostasis (PMID:22511781). BiP (=HSPA5=GRP78) has a dual function, in addition to its chaperone role it is a bona fide ER lumenal Ca2+ storage protein contributing, under resting cell conditions, to around 25% of the store, with a stoichiometry of 1-2 moles of calcium/mole of BiP. Thus, playing an important role in the contr
- MAP3K4_phosphorylated: level 1 if path_0_sa144 = 1 and path_0_sa147 = 1; otherwise 0
   inputs: MAP3K4 (activates), CDK5 (activates)
   PMID 23850759
- Ca2+space_cytosolic_space_concentration_phenotype: level 1 if path_1_sa147 = 0 or path_1_sa146 = 0; otherwise 0
   inputs: VAPB (inhibits), RMDN3 (inhibits)
   PMID 28132811, PMID 28132811
   Transfection of VAPB or PTPIP51 both induced significant increases in mitochondrial and corresponding decreases in cytosolic Ca2+ levels in these experiments. These results complement previous studies that show that siRNA knockdown of VAPB or PTPIP51 reduce mitochondrial and increase cytosolic Ca2+ levels following IP3-receptor-mediated Ca2+ release (PMID:28132811) Transfection of VAPB or PTPIP51 both induced significant increases in mitochondrial and corresponding decreases in cytosolic Ca2+ levels in these experiments. These results complement previous studies that show that siRNA knockdown
- HYOU1_rna: level 1 if path_0_sa605 = 1 and path_0_sa65 = 1; otherwise 0
   inputs: HYOU1_gene (activates), ATF6_nucleus (activates)
   PMID 18360008
- BCL2L11_phosphorylated: level 1 if path_0_sa433 = 1 and path_0_sa41 = 1; otherwise 0
   inputs: BCL2L11_cell (activates), MAPK8_phosphorylated (activates)
   PMID 23850759
- ERO1A_rna: level 1 if (path_0_sa65 = 1 or path_0_sa629 = 1) and path_0_sa122 = 1; otherwise 0
   inputs: ERO1A_gene (activates), ATF6_nucleus (activates), DDIT3 (activates)
   PMID 23850759, PMID 25387528
- ACE2,_space_membrane-bound: level 1 if path_1_sa145 = 1 and path_1_sa171 = 1; otherwise 0
   inputs: ACE2 (activates), ADAM17_cell (activates)
   PMID 19411314, PMID 32264791, PMID 15983030
   ADAM17 is responsible for constitutive ACE2 shedding in primary human airway epithelial cells (PMID:19411314). The metalloproteinase ADAM17 is responsible for mediating ACE2 shedding from the cell membrane-bound domain, which can be promoted by Ang II, and release of ACE2 as a soluble form in plasma impairing brain ACE2 compensatory activity and thus contributing to the development of neurogenic hypertension. ADAM17 (a disintegrin and metalloproteinase 17)-mediated proteolytic cleavage of ACE2 is upregulated by endocytosed SARS-CoV-2 spike proteins (PMID:32264791).
- pulmonary fibrosis_phenotype: level 1 if path_1_sa145 = 0; otherwise 0
   inputs: ACE2 (inhibits)
   PMID 18441099
   Angiotensin converting enzyme-2 (ACE2) is protective but mRNA and activity are severely downregulated in both human and experimental lung fibrosis, suggesting that ACE-2 protects against lung fibrogenesis by limiting the local accumulation of the profibrotic peptide ANG II (PMID:18441099).
- viral entry into host cell_phenotype: level 1 if csa31 = 1 and sa279 = 1 or path_1_sa180 = 0 or csa30 = 1; otherwise 0
   inputs: ACE2-SARS-CoV interaction_complex (activates), SARS-CoV infection_phenotype (activates), ACE2,_space_soluble (inhibits), HSPA5-Spike interaction_complex (activates)
   PMID 19411314, PMID 19411314, PMID 29887526
   ACE2 is expressed predominantly at the apical surface of human airway epithelia, facilitating SARS-CoV entry. (PMID:19411314). Soluble ACE2 was enzymatically active and partially inhibited virus entry into target cells via sACE2 competition for S protein binding(PMID:19411314). Human bronchus epithelial cells, BEAS2B, were transfected with the MERS-CoV spike and the membrane proteins evaluated. In this study GRP78 was identified as an additional binding target of the MERS-CoV spike. Further analyses indicated that GRP78 could facilitate MERS-CoV entry into permissive cells by augmenting virus
- ACE2_rna: level 1 if sa271 = 0; otherwise 0
   inputs: viral entry into host cell_phenotype (inhibits)
   PMID 14647384, PMID 19411314
   ACE2 is a functional receptor for SARS-CoV. Consistent with the basal replication observed in both infection assays, minor expression of ACE2 on 293T cells was subsequently detected by an anti-ACE2 antibody (PMID:14647384). Additional data indicate that SARS-CoV S protein or SARS virus infection directly downregulates pulmonary ACE2 expression (PMID:19411314).
- viral RNA genome replication_phenotype: level 1 if path_1_sa145 = 1; otherwise 0
   inputs: ACE2 (activates)
   PMID 14647384
   ACE2-transfected 293T cells supported efficient replication of SARS-CoV (PMID:14647384).